Met-enkephalin + H2O = L-phenylalanyl-L-methionine + L-tyrosylglycylglycine
Rhea reaction RHEA:71483

Left side:
- Met-enkephalin [Met-enkephalin zwitterion]: CHEBI:189868; formula C27H35N5O7S, charge 0; SMILES CSCC[C@H](NC(=O)[C@H](Cc1ccccc1)NC(=O)CNC(=O)CNC(=O)[C@@H]([NH3+])Cc1ccc(O)cc1)C(=O)[O-]
- H2O [water]: CHEBI:15377; formula H2O, charge 0; SMILES O
Right side:
- L-phenylalanyl-L-methionine [Phe-Met zwitterion]: CHEBI:190709; formula C14H20N2O3S, charge 0; SMILES CSCC[C@H](NC(=O)[C@@H]([NH3+])Cc1ccccc1)C(=O)[O-]
- L-tyrosylglycylglycine [Tyr-Gly-Gly zwitterion]: CHEBI:190708; formula C13H17N3O5, charge 0; SMILES [NH3+][C@@H](Cc1ccc(O)cc1)C(=O)NCC(=O)NCC(=O)[O-]
Reaction SMILES (left to right): CSCC[C@H](NC(=O)[C@H](CC1=CC=CC=C1)NC(=O)CNC(=O)CNC(=O)[C@@H]([NH3+])CC1=CC=C(O)C=C1)C(=O)[O-].[H]O[H]>>CSCC[C@H](NC(=O)[C@@H]([NH3+])CC1=CC=CC=C1)C(=O)[O-].[NH3+][C@@H](CC1=CC=C(O)C=C1)C(=O)NCC(=O)NCC(=O)[O-]
Status: approved, chemically balanced.

Enzymes curated in Swiss-Prot (9 proteins, 9 organisms):
- Homo sapiens (Human): ACE, Angiotensin-converting enzyme (P12821; physiological direction left-to-right; experimental; PMID:6270633, PMID:656131)
- Bos taurus (Bovine): ACE, Angiotensin-converting enzyme (P12820; physiological direction left-to-right; by similarity)
- Gallus gallus (Chicken): ACE, Angiotensin-converting enzyme (Q10751; physiological direction left-to-right; by similarity)
- Mesocricetus auratus (Golden hamster): Ace, Angiotensin-converting enzyme (Q50JE5; physiological direction left-to-right; by similarity)
- Mus musculus (Mouse): Ace, Angiotensin-converting enzyme (P09470; physiological direction left-to-right; by similarity)
- Oryctolagus cuniculus (Rabbit): ACE, Angiotensin-converting enzyme (P12822; physiological direction left-to-right; by similarity)
- Pan troglodytes (Chimpanzee): ACE, Angiotensin-converting enzyme (Q9GLN7; physiological direction left-to-right; by similarity)
- Rattus norvegicus (Rat): Ace, Angiotensin-converting enzyme (P47820; physiological direction left-to-right; by similarity)
- Sus scrofa (Pig): ACE, Angiotensin-converting enzyme (F1RRW5; physiological direction left-to-right; by similarity)

Literature: PMID:6270633, PMID:656131
